Organism: Stenotrophomonas maltophilia (strain R551-3)

Sub-pathway: heme O from protoheme
Step 1 of 1: Protoheme IX farnesyltransferase, gene cyoE (Smal_0319), UniProt B4SHI1, EC 2.5.1.141
  heme b + (2E,6E)-farnesyl diphosphate + H2O = Fe(II)-heme o + diphosphate [RHEA:28070]
  Location: Cell inner membrane; Multi-pass membrane protein
  Function: Converts heme B (protoheme IX) to heme O by substitution of the vinyl group on carbon 2 of heme B porphyrin ring with a hydroxyethyl farnesyl side group.
  Evidence for the pathway: by sequence model

Pathway: heme O biosynthesis (porphyrin-containing compound metabolism) in Stenotrophomonas maltophilia (strain R551-3).
